Clomipramine
Rattus norvegicus, Comparative Toxicogenomics Database, MeSH D002997

Clomipramine affects the expression of mRNA:
- Aadat, ABCB1, Aldh1a1, ALDH1A4, Apoa4, Bhmt, Cdkn2c, Ces2, Cmtm6, Cpped1, Crem, Cyp2a1, Cyp2b15, Cyp3a23-3a1, Cyp4f1, Dcaf8, Eif4b, Ephx1, Erp29, Gckr, Gls2, Got2, Grb14, Hal, Hmgb2, Il33, Lox, Macroh2a1, Manba, Mlx, Mrps18b, Msmo1, Nrep, Oaf, Pc, Pecr, Por, Rbl2, RT1-S3, Sh3gl3, Slc6a6, Slco1a4, St13, Stbd1, Stmn1, Sult2a6, Tex261, Timm10b, Uba52, Ugt1a1, Ugt2a1, Ugt2b1 (PMID 18355885)

Clomipramine results in increased expression of protein:
- Drd2, Htr2c (PMID 20619828)

Clomipramine results in increased export of protein:
- Gpt (PMID 37217012)

Clomipramine results in decreased expression of protein:
- Tac1 (PMID 8955926)

Interactions in context:
- Clomipramine results in increased activity of and results in increased secretion of FH protein (PMID 37217012)
- Clomipramine results in increased activity of and results in increased secretion of GPT protein (PMID 37217012)

Effects on cell and tissue processes:
- Clomipramine affects the reaction [[Glutamic Acid co-treated with malic acid] affects ADP metabolic process], in Liver, Mitochondria (PMID 37217012)
- [Clomipramine affects the reaction [[Glutamic Acid co-treated with malic acid] affects ADP metabolic process]] which results in decreased abundance of Adenosine Diphosphate, in Liver, Mitochondria (PMID 37217012)
- Clomipramine affects the reaction [Succinic Acid affects ADP metabolic process], in Liver, Mitochondria (PMID 37217012)
- [Clomipramine affects the reaction [Succinic Acid affects ADP metabolic process]] which results in decreased abundance of Adenosine Diphosphate, in Liver, Mitochondria (PMID 37217012)
- Clomipramine affects the reaction [[Glutamic Acid co-treated with malic acid] affects AMP metabolic process], in Liver, Mitochondria (PMID 37217012)
- [Clomipramine affects the reaction [[Glutamic Acid co-treated with malic acid] affects AMP metabolic process]] which results in increased abundance of Adenosine Monophosphate, in Liver, Mitochondria (PMID 37217012)
- Clomipramine affects the reaction [Succinic Acid affects AMP metabolic process], in Liver, Mitochondria (PMID 37217012)
- [Clomipramine affects the reaction [Succinic Acid affects AMP metabolic process]] which results in increased abundance of Adenosine Monophosphate, in Liver, Mitochondria (PMID 37217012)
- Clomipramine affects ATP-dependent activity, in Liver, Mitochondria (PMID 37217012)
- Clomipramine affects ATP metabolic process, in Hepatocytes, Cells, Cultured (PMID 37217012)
- [Clomipramine affects ATP metabolic process] which results in decreased abundance of Adenosine Triphosphate, in Hepatocytes, Cells, Cultured (PMID 37217012)
- Clomipramine affects the reaction [[Glutamic Acid co-treated with malic acid] affects ATP metabolic process], in Liver, Mitochondria (PMID 37217012)
- [Clomipramine affects the reaction [[Glutamic Acid co-treated with malic acid] affects ATP metabolic process]] which results in decreased abundance of Adenosine Triphosphate, in Liver, Mitochondria (PMID 37217012)
- Clomipramine affects the reaction [Succinic Acid affects ATP metabolic process], in Liver, Mitochondria (PMID 37217012)
- [Clomipramine affects the reaction [Succinic Acid affects ATP metabolic process]] which results in decreased abundance of Adenosine Triphosphate, in Liver, Mitochondria (PMID 37217012)
- Clomipramine affects the reaction [Adenosine Triphosphate affects cellular calcium ion homeostasis], in Liver, Mitochondria (PMID 37217012)
- [Clomipramine affects the reaction [Adenosine Triphosphate affects cellular calcium ion homeostasis]] which results in decreased import of Calcium, in Liver, Mitochondria (PMID 37217012)
- Clomipramine affects the reaction [Succinic Acid affects cellular calcium ion homeostasis], in Liver, Mitochondria (PMID 37217012)
- [Clomipramine affects the reaction [Succinic Acid affects cellular calcium ion homeostasis]] which results in decreased import of Calcium, in Liver, Mitochondria (PMID 37217012)
- [Clomipramine affects the reaction [Succinic Acid affects cellular calcium ion homeostasis]] which results in increased export of Calcium, in Liver, Mitochondria (PMID 37217012)
- Clomipramine results in decreased cellular metabolic process, in Hepatocytes, Cells, Cultured (PMID 37217012)
- Clomipramine affects the reaction [[Glucose co-treated with malic acid] results in increased cellular respiration], in Hepatocytes, Cells, Cultured (PMID 37217012)
- Clomipramine affects the reaction [Succinic Acid results in increased cellular respiration], in Hepatocytes, Cells, Cultured (PMID 37217012)
- Clomipramine inhibits the reaction [Fructose results in increased cellular respiration], in Liver (PMID 37217012)
- Clomipramine inhibits the reaction [[Glutamic Acid co-treated with malic acid] results in increased cellular respiration], in Liver, Mitochondria (PMID 37217012)
- Clomipramine inhibits the reaction [[Lactic Acid co-treated with Pyruvic Acid co-treated with Palmitic Acid] results in increased cellular respiration], in Liver (PMID 37217012)
- Clomipramine inhibits the reaction [[Lactic Acid co-treated with Pyruvic Acid] results in increased cellular respiration], in Liver (PMID 37217012)
- Clomipramine inhibits the reaction [Succinic Acid results in increased cellular respiration], in Liver, Mitochondria (PMID 37217012)
- [Glucose co-treated with Clomipramine] results in decreased cellular respiration, in Liver (PMID 37217012)
- Clomipramine inhibits the reaction [[Alanine results in increased gluconeogenesis] which results in increased abundance of Glucose], in Liver (PMID 37217012)
- Clomipramine inhibits the reaction [[Fructose results in increased gluconeogenesis] which results in increased abundance of Glucose], in Liver (PMID 37217012)
- Clomipramine inhibits the reaction [[[Lactic Acid co-treated with Pyruvic Acid co-treated with Palmitic Acid] results in increased gluconeogenesis] which results in increased abundance of Glucose], in Liver (PMID 37217012)
- Clomipramine inhibits the reaction [[[Lactic Acid co-treated with Pyruvic Acid] results in increased gluconeogenesis] which results in increased abundance of Glucose], in Liver (PMID 37217012)
- Clomipramine results in increased lactate dehydrogenase activity, in Liver, Extracellular Fluid (PMID 37217012)
- Clomipramine affects the reaction [[Glucose affects lactate metabolic process] which results in increased abundance of Lactic Acid], in Liver (PMID 37217012)
- Clomipramine inhibits the reaction [[Alanine affects lactate metabolic process] which results in increased abundance of Lactic Acid], in Liver (PMID 37217012)
- Clomipramine inhibits the reaction [[Fructose affects lactate metabolic process] which results in increased abundance of Lactic Acid], in Liver (PMID 37217012)
- Clomipramine results in increased L-aspartate:2-oxoglutarate aminotransferase activity, in Liver, Extracellular Fluid (PMID 37217012)
- Clomipramine results in increased membrane lipid catabolic process, in Brain (PMID 20694755)
- Clomipramine affects the reaction [[Alanine affects pyruvate metabolic process] which results in increased abundance of Pyruvic Acid], in Liver (PMID 37217012)
- Clomipramine inhibits the reaction [[Fructose affects pyruvate metabolic process] which results in increased abundance of Pyruvic Acid], in Liver (PMID 37217012)
- Clomipramine affects the reaction [Glutamic Acid affects regulation of mitochondrial membrane potential], in Liver, Mitochondria (PMID 37217012)
- Clomipramine affects the reaction [Succinic Acid affects regulation of mitochondrial membrane potential], in Liver, Mitochondria (PMID 37217012)
- Clomipramine results in increased response to oxidative stress, in Brain (PMID 20694755)
- Clomipramine inhibits the reaction [[Alanine affects urea metabolic process] which results in increased abundance of Urea], in Liver (PMID 37217012)
